ARHGAP11B (Homo sapiens): relations recorded in Comparative Toxicogenomics Database

ARHGAP11B is affected by Delta(9)-tetrahydrocannabinol [PMID 29691375]; S-(1,2-dichlorovinyl)-L-cysteine [PMID 35811015]; all-trans-retinoic acid [PMID 33167477]; bisphenol A [PMID 29275510, 33670352]; cadmium atom [PMID 35301059]; calcitriol [PMID 21592394]; dimethyl sulfoxide [PMID 24834073]; lipopolysaccharide [PMID 35811015]; lucanthone [PMID 21148553]; methylmercury chloride [PMID 34089799]; paracetamol [PMID 22230336]; propanal [PMID 26079696]; testosterone [PMID 21592394].